Klrd1 (MGI:MGI:1196275)
Organism: Mus musculus
Type: Gene Ontology causal activity model

Other statements:
- Klrd1 (located in external side of plasma membrane (part of T cell)) [direct assay: PMID 16973387]
- Klrd1 (located in external side of plasma membrane (part of natural killer cell)) [direct assay: PMID 14707119]